Working model for the translational repression of ERpQC substrates via the Derlins–Sec61B–ARIH1 complex
Sec61β maintains cytoplasmic proteostasis via ARIH1-mediated translational repression upon ER stress. Hisae Kadowaki, et al. EMBO Rep. 2026 Feb;27(4). PMC12936171, F7

Under ER stress conditions, chaperones such as BiP and PDI continue to be synthesized by cotranslational translocation into the ER lumen (upper left). The signal sequence of nascent polypeptides emerging from the ribosome is recognized by SRP, and RNC–SRP complex docks onto SRα/β. When the SRP dissociates from the RNC, the nascent polypeptide is delivered into the ER, where it undergoes proper folding. By contrast, in ERpQC (upper right), some secretory proteins are degraded by the proteasome without translocation into the ER. ERpQC is triggered by recruitment of Derlins to the Sec61 translocon and SR in response to ER stress. Derlins interact with SRP54 on the RNC through their C-terminus, thereby rerouting the nascent polypeptide from the ER translocation pathway to the cytoplasmic degradation pathway (rerouting). Sec61β bound to Derlins recruits the E3 ligase ARIH1 via its IDR upon ER stress. ARIH1, guided in the vicinity of the ER membrane, enables 4EHP to associate with the 5ʹ cap structure of the ERpQC substrate mRNAs captured by Derlins, thereby causing translational repression of ERpQC substrates (translational repression). Rerouted ERpQC substrates that have already initiated translation are ubiquitinated by HRD1 and effectively transported to the proteasome by p97 and Bag6 (proteasomal degradation). Derlins–Sec61β–ARIH1 complex-mediated translational repression contributes to reduced proteasomal degradation load of cytosolic unfolded proteins, leading to inhibition of aggresome formation and maintenance of cytoplasmic proteostasis. Conversely, Sec61β deficiency allows eIF4F recruitment to the mRNA 5ʹ cap structure of the Derlins-bound RNC and polysome formation, resulting in the overproduction of ERpQC substrates and disruption of cytosolic proteostasis (lower)

Automatic matches of the figure's words to Homo sapiens gene names (unchecked): ARIH1, BAG6, EIF4B, EIF4E
